Plat (MGI:MGI:97610)
GO-CAM causal activity model. Organism: Mus musculus.

Annotated activities:
- Plat acts causally upstream of or within proteolysis [direct assay: PMID 15372073]
- Plat acts causally upstream of or within smooth muscle cell migration (occurs in thoracic aorta; results in movement of smooth muscle cell) [mutant phenotype: PMID 17382917]
- Plat acts causally upstream of or within platelet-derived growth factor receptor signaling pathway [mutant phenotype: PMID 15372073]
- Plat acts causally upstream of or within response to hypoxia (occurs in smooth muscle cell; occurs in thoracic aorta) [mutant phenotype: PMID 17382917]
- Plat has serine-type endopeptidase activity [direct assay: PMID 15372073]
Other statements:
- Plat (located in apical part of cell (part of lens pit; part of epithelial cell)) [direct assay: PMID 15978259]
- Plat (located in cytoplasm (part of neural retina)) [direct assay: PMID 15978259]
- Plat (located in cytoplasm (part of retina outer nuclear layer)) [direct assay: PMID 15978259]
- Plat (located in cytoplasm (part of retina outer plexiform layer)) [direct assay: PMID 15978259]
- Plat (located in extracellular region) [direct assay: PMID 15372073]
- Plat (located in secretory granule (part of lens pit; part of epithelial cell)) [direct assay: PMID 15978259]